mitogen-activated protein kinase kinase kinase YODA
KEGG ortholog K20717
Symbol: YDA
EC: 2.7.11.25

[Pathways]
- MAPK signaling pathway - plant (map04016)

[Functional classification]
- KEGG Orthology (KO) > Brite Hierarchies > Protein families: metabolism > Protein kinases
- Enzymes > 2. Transferases > 2.7  Transferring phosphorus-containing groups > 2.7.11  Protein-serine/threonine kinases > 2.7.11.25  mitogen-activated protein kinase kinase kinase
- Protein kinases > Serine/threonine kinases: STE group > STE11 family

[Genes in model organisms]
- Arabidopsis thaliana (thale cress): YDA
- Oryza sativa japonica (Japanese rice): 4330249, 4336647

[Cross-references]
- GO: 0004709

[References]
- Lukowitz W et al. A MAPKK kinase gene regulates extra-embryonic cell fate in Arabidopsis. Cell 116:109-19 (2004) doi:10.1016/S0092-8674(03)01067-5
